Relations of Homo sapiens CADPS in Comparative Toxicogenomics Database, through Pathway Commons
This database curates links between chemicals and genes. Its gene-to-gene pairs are inferred by rule, often only because both genes are linked to the same chemical, so the cited papers may not show a direct effect.

CADPS has its expression controlled by NOG [PMID 27188386].
CADPS has its state changed by ABCB1 [PMID 25728017, 28903495]; ALAD [PMID 16341691, 19515364, 20510440, 28903495, 30025905, 30081045]; ALDH2 [PMID 28212632, 28903495]; BACH1 [PMID 28903495, 36096218]; GCLM [PMID 25728017, 28903495]; GSTT1 [PMID 25728017, 28903495]; HECTD4 [PMID 28212632, 28903495]; MT2A [PMID 22005883, 28903495]; MYL2 [PMID 28212632, 28903495]; SLC11A2 [PMID 25483413, 28903495]; SLC4A7 [PMID 17687451, 28903495]; STIM1 [PMID 24953315, 28903495]; TRPC1 [PMID 24953315, 28903495]; VDR [PMID 19515364, 20692022, 23433214, 28903495].
CADPS is affected by 4,4'-sulfonyldiphenol [PMID 30616060]; Aflatoxin B2 alpha [PMID 30157460]; aflatoxin B1 [PMID 27153756]; all-trans-retinoic acid [PMID 21934132, 23724009]; arsenite(3-) [PMID 23974009]; benzo[a]pyrene [PMID 27901495]; bis(2-ethylhexyl) phthalate [PMID 31163220]; cadmium atom [PMID 24376830]; dorsomorphin [PMID 27188386]; ivermectin [PMID 32959892]; lead(0) [PMID 28903495]; methylmercury chloride [PMID 23179753, 28001369]; sunitinib [PMID 31533062]; temozolomide [PMID 31758290]; trichostatin A [PMID 24935251, 26272509]; triclosan [PMID 30510588]; valproic acid [PMID 23179753, 26272509, 27188386, 28001369]; vorinostat [PMID 26272509, 27188386].